Drug: Indeglitazar (USAN)
KEGG drug D09350

Properties:
  Formula: C19H19NO6S
  Exact mass: 389.0933
  Mol weight: 389.42

Efficacy:
  Antidiabetic, Peroxisome proliferator-activated receptor (PPAR) agonist

Targets:
  NR1C (PPAR)

Pathways of the targets:
  PPAR signaling pathway (hsa03320)
  Glucagon signaling pathway (hsa04922)

Interactions:
  Drug interaction

Class:
  Antidiabetic agent
  DG01685  Insulin sensitizer
  DG01795  PPAR gamma agonist
  DG01732  Non-thiazolidinedione type PPAR agonist

Classification:
  Drug groups > Antidiabetic agent > DG01685  Insulin sensitizer > DG01795  PPAR gamma agonist > DG01732  Non-thiazolidinedione type PPAR agonist
  Target-based classification of drugs > Nuclear receptors > Thyroid hormone like receptors > Peroxisome proliferator-activated receptor (PPAR) > NR1C (PPAR)

Comment:
  Treatment of type II diabetes

Cross-references:
  CAS: 835619-41-5
  PubChem: 96026030
  PDB-CCD: ET1[PDBj]
  LigandBox: D09350
